Cobalamin regulon
Synechococcus sp. WH 8102, RegPrecise 3

Biological process: Cobalamin biosynthesis
Effector: Adenosylcobalamin
Regulator family: RF00174
Regulog: Cobalamin - Cyanobacteria
Regulator type: RNA regulatory element
Size: 2 genes in 1 operons
Method: comparative genomics reconstruction; positions are relative to the first gene's start codon

Regulated operons:
Operon hupE-som
  Element: CCCTAGGGTTTGGGT... at -75 (score 44.2)
  hupE (SYNW2127): HupE-UreJ family cobalt transporter
  som (SYNW2128): Possible S-layer porin
